Organism: Homo sapiens
Source: TRRUST v2
Content: regulatory links found by sentence-based text mining and checked by hand

Targets, direction not stated (3):
- TNFRSF11B (TNF receptor superfamily member 11b): PMID 11139569
- IBSP (integrin binding sialoprotein): PMID 23485603
- CXCL2 (C-X-C motif chemokine ligand 2): PMID 17363596

Transcription factor: SMAD1 (SMAD family member 1)
